# Benign familial hematuria
KEGG disease H00582
Also called: Thin basement membrane nephropathy
Category: Urinary system disease

Benign familial hematuria is an autosomal dominant disorder characterized by recurrent dysmorphic hematuria detected in childhood. The glomerular basement membrane is uniformly thin, but renal function is normal. Heterozygous mutations in COL4A3 or COL4A4 lead to reduced collagen network levels in the basement membrane.

Genes
- (BFH1) COL4A4 (collagen type IV alpha 4 chain)
- (BFH2) COL4A3 (collagen type IV alpha 3 chain)

Pathways
- Cytoskeleton in muscle cells (hsa04820)
- Focal adhesion (hsa04510)
- ECM-receptor interaction (hsa04512)
- PI3K-Akt signaling pathway (hsa04151)

Networks
- Cytoskeleton in muscle cells (nt06539)

Classification
- Human diseases in ICD-11 classification > 16 Diseases of the genitourinary system > Diseases of the urinary system > Glomerular diseases > GB4Y  Other specified glomerular diseases
- Pathway-based classification of diseases > Cellular process > nt06539  Cytoskeleton in muscle cells

Cross-references
- ICD-11: GB4Y
- MeSH: C562476
- OMIM: 141200 620320

References
- Gubler MC. Inherited diseases of the glomerular basement membrane. Nat Clin Pract Nephrol 4:24-37 (2008) PMID:18094725 [gene, description]
- Kashtan CE and Segal Y. Genetic disorders of glomerular basement membranes. Nephron Clin Pract 118:c9-c18 (2011) PMID:21071975 [gene, description]
- Savige J et al. Thin basement membrane nephropathy. Kidney Int 64:1169-78 (2003) PMID:12969134 [description]
- Badenas C et al. Mutations in theCOL4A4 and COL4A3 genes cause familial benign hematuria. J Am Soc Nephrol 13:1248-1254 (2002) PMID:11961012 [BFH1 BFH2]
